Pathway figure: Lipid synthesis pathway in C
Paper: Genome-scale metabolic modeling underscores the potential of Cutaneotrichosporon oleaginosus ATCC 20509 as a cell factory for biofuel production. Nhung Pham, et al. Biotechnol Biofuels. 2021;14:2. PMC7788717, Fig. 1

Caption: Lipid synthesis pathway in C. oleaginosus ATCC 20509. 1agpg-1-Acyl-sn-glycero-3-phosphoglycerol; 2OG-2-oxoglutarate; acald-acetaldehyde; accoa-acetyl-CoA; aconC-cis-aconitate; acp-acyl carrier protein; c8:0acp-octanoyl acyl carrier protein; c10:0acp-decanoyl acyl carrier protein; c12:0acp-dodecanoyl acyl carrier protein; c14:0acp-tetradecanoyl acyl carrier protein; c16:0acp-Hexadecanoyl acyl carrier protein; c16:0coa-Hexadecanoyl-coa; c18:0coa-Octadecanoyl-coa; c18:1coa-oleoyl-CoA; c18:2coa-linoleoyl coA; cdpdag-CDP-Diacylglycerol; cdpea-CDP-ethanolamine; cdpchol-CDP-choline; coa-coenzyme A; dag-diacylglycerol; g3p-glyceraldehyde 3-phosphate; oaa-oxaloacetate; IsoCit-Isocitrate; malacp-malonyl acyl carrier protein; malcoa-malonyl-CoA; pa-phosphatidate; pc-phosphatidylcholine; pe-phosphatidylethanolamine; ps-phosphatidylserine; ser-serine; tag-triacylglycerol
